Organism: Bacteroides eggerthii DSM 20697
Source: RegPrecise 3
Regulator type: Transcription factor
Regulation mode: repressor
Size: 2 genes in 1 operons
Method: comparative genomics reconstruction; positions are relative to the first gene's start codon

Regulated operons:
Operon feoB-BF1354
  Site: ATTTAAAAACATTCTAAAT at -81 (score 6.6)
  feoB (BACEGG_01631): Ferrous iron transport protein B
  BF1354 (BACEGG_01632): hypothetical protein

Regulon: Fur regulon
Biological process: Iron homeostasis
Effector: Iron ion, (Fe2+)
Regulator family: FUR
Regulator locus tag: BACEGG_01836
Regulog: Fur - Bacteroidaceae
